Pathway figure: Metabolomic pathways of ammonium incorporation into amino acids in plant organisms
Paper: Changes in Metabolism and Lipid Composition with Nitrogen Starvation and Recovery in a New Productive Strain of Neochlorella semenenkoi Using N15-Isotopic Labeling and HRMS. Anna Vishnevskaya, et al. Int J Mol Sci. 2026 Mar;27(5). PMC12984754, F11

Caption: Metabolomic pathways of ammonium incorporation into amino acids in plant organisms. The first system includes glutamine synthase (GS) and glutamate synthase (glutamate-2-oxoglutarate aminotransferase, GOGAT), the second—glutamate dehydrogenase (GDH)
